Candidate Homo sapiens genes, from OCR of the figure and alias matching: CFTR, MSD, AR, CLCA1

Caption: Cl− channels and their corresponding molecular entities or candidates are indicated. ClC-3, a member of voltage-gated ClC Cl− channel family, encodes Cl− channels that are volume regulated (ICl,vol) and can be activated by cell swelling (ICl,swell) induced by exposure to hypotonic extracellular solutions or possibly membrane stretch. ICl,b is a basally activated ClC-3 Cl− current. ClC-2, a member of voltage-gated ClC Cl− channel family, is responsible for a volume-regulated and hyperpolarization-activated inward rectifying Cl− current (ICl,ir). Membrane topology models (α-helices a-r) for ClC-3 and ClC-2 are modified from . ICl,acid is a Cl− current regulated by extracellular pH and the molecular entity for ICl,acid is currently unknown. ICl,Ca is a Cl− current activated by increased intracellular Ca2+ concentration ([Ca2+]i); Molecular candidates for ICl,Ca include CLCA1, a member of a Ca2+-sensitive Cl− channel family (CLCA), bestrophin-2, a member of the bestrophin gene family, and TMEM16, transmembrane protein 16. CFTR, cystic fibrosis transmembrane conductance regulator, encodes Cl− channels activated by stimulation of cAMP–protein kinase A (PKA) pathway (ICl,PKA), protein kinase C (PKC) (ICl,PKC), or extracellular ATP through purinergic receptors (ICl,ATP). CFTR is composed of two membrane spanning domains (MSD1 and MSD2), two nucleotide binding domains (NBD1 and NBD2) and a regulatory subunit (R). P, phosphorylation sites for PKA and PKC; PP, serine–threonine protein phosphatases; Gi, heterodimeric inhibitory G protein; A1R, adenosine type 1 receptor; AC, adenylyl cyclase; H2R, histamine type II receptor; Gs, heterodimeric stimulatory G protein; β-AR, β-adrenergic receptor; P2R, purinergic type 2 receptor; proposed intracellular signalling pathway for purinergic activation of CFTR. VDAC, voltage-dependent anion channels (porin); mito, mitochondrion.
Paper: Phenomics of cardiac chloride channels: the systematic study of chloride channel function in the heart. Dayue Duan. J Physiol. 2009 May 15;587(Pt 10):2163-2177. PMC2697290, Figure 1
Pathway figure: Phenomics of cardiac chloride channels: the systematic study of chloride channel function in the heart
